One subsystem of iEC1364_W, a genome-scale metabolic model of Escherichia coli W: 25 reactions and 22 genes.
The model file names no subsystems; reactions are grouped by the subsystem or pathway that their identifiers have in BiGG, VMH, KEGG or MetaCyc, so a group may be only a fragment of its pathway.

1. Phosphoribosylaminoimidazole carboxylase (mutase rxn), EC 5.4.99.18
   5-amino-1-(5-phospho-D-ribosyl)imidazole-4-carboxylate ⇌ 5-phosphoribosyl-5-carboxyaminoimidazole  (cytosol)
   Genes: purE

2. Aspartate carbamoyltransferase, EC 2.1.3.2
   L-Aspartate + Carbamoyl phosphate → N-Carbamoyl-L-aspartate + H+ + Phosphate  (cytosol)
   Genes: (pyrI and pyrB) or pyrB

3. Dihydroorotase, EC 3.5.2.3
   (S)-Dihydroorotate + H2O ⇌ N-Carbamoyl-L-aspartate + H+  (cytosol)
   Genes: pyrC

4. Dihydoorotic acid dehydrogenase (quinone8)
   (S)-Dihydroorotate + Ubiquinone-8 → Orotate + Ubiquinol-8  (cytosol)
   Genes: pyrD

5. Orotate phosphoribosyltransferase, EC 2.4.2.10
   Orotidine 5'-phosphate + Diphosphate ⇌ Orotate + 5-Phospho-alpha-D-ribose 1-diphosphate  (cytosol)
   Genes: pyrE

6. Glutamine phosphoribosyldiphosphate amidotransferase, EC 2.4.2.14
   L-Glutamine + H2O + 5-Phospho-alpha-D-ribose 1-diphosphate → L-Glutamate + Diphosphate + 5-Phospho-beta-D-ribosylamine  (cytosol)
   Genes: purF

7. Phosphoribosylglycinamide synthase, EC 6.3.4.13
   ATP + Glycine + 5-Phospho-beta-D-ribosylamine ⇌ ADP + N1-(5-Phospho-D-ribosyl)glycinamide + H+ + Phosphate  (cytosol)
   Genes: purD

8. Phosphoribosylglycinamide formyltransferase, EC 2.1.2.2
   10-Formyltetrahydrofolate + N1-(5-Phospho-D-ribosyl)glycinamide ⇌ N2-Formyl-N1-(5-phospho-D-ribosyl)glycinamide + H+ + 5,6,7,8-Tetrahydrofolate  (cytosol)
   Genes: purN

9. Phosphoribosylformylglycinamidine synthase, EC 6.3.5.3
   ATP + N2-Formyl-N1-(5-phospho-D-ribosyl)glycinamide + L-Glutamine + H2O → ADP + 2-(Formamido)-N1-(5-phospho-D-ribosyl)acetamidine + L-Glutamate + H+ + Phosphate  (cytosol)
   Genes: purL

10. Phosphoribosylaminoimidazole synthase, EC 6.3.3.1
   ATP + 2-(Formamido)-N1-(5-phospho-D-ribosyl)acetamidine → ADP + 5-amino-1-(5-phospho-D-ribosyl)imidazole + 2 H+ + Phosphate  (cytosol)
   Genes: purM

11. Phosphoribosylaminoimidazole carboxylase, EC 6.3.4.18
   5-amino-1-(5-phospho-D-ribosyl)imidazole + ATP + Bicarbonate → 5-phosphoribosyl-5-carboxyaminoimidazole + ADP + H+ + Phosphate  (cytosol)
   Genes: purK

12. Phosphoribosylaminoimidazolecarboxamide formyltransferase, EC 2.1.2.3
   10-Formyltetrahydrofolate + 5-Amino-1-(5-Phospho-D-ribosyl)imidazole-4-carboxamide ⇌ 5-Formamido-1-(5-phospho-D-ribosyl)imidazole-4-carboxamide + 5,6,7,8-Tetrahydrofolate  (cytosol)
   Genes: purH

13. IMP cyclohydrolase, EC 2.1.2.3, 3.5.4.10
   H2O + IMP ⇌ 5-Formamido-1-(5-phospho-D-ribosyl)imidazole-4-carboxamide  (cytosol)
   Genes: purH

14. GAR transformylase-T, EC 2.1.2.-
   ATP + Formate + N1-(5-Phospho-D-ribosyl)glycinamide → ADP + N2-Formyl-N1-(5-phospho-D-ribosyl)glycinamide + H+ + Phosphate  (cytosol)
   Genes: purT

15. Dihydroorotic acid (menaquinone-8)
   (S)-Dihydroorotate + Menaquinone 8 → Menaquinol 8 + Orotate  (cytosol)
   Genes: pyrD

16. CTP synthase (glutamine), EC 6.3.4.2
   ATP + L-Glutamine + H2O + UTP → ADP + CTP + L-Glutamate + 2 H+ + Phosphate  (cytosol)
   Genes: pyrG

17. Orotidine-5'-phosphate decarboxylase, EC 4.1.1.23
   H+ + Orotidine 5'-phosphate → CO2 + UMP  (cytosol)
   Genes: pyrF

18. Phosphoribosylaminoimidazolesuccinocarboxamide synthase, EC 6.3.2.6
   5-amino-1-(5-phospho-D-ribosyl)imidazole-4-carboxylate + L-Aspartate + ATP → (S)-2-[5-Amino-1-(5-phospho-D-ribosyl)imidazole-4-carboxamido]succinate + ADP + H+ + Phosphate  (cytosol)
   Genes: purC

19. Adenylosuccinate lyase, EC 4.3.2.2
   (S)-2-[5-Amino-1-(5-phospho-D-ribosyl)imidazole-4-carboxamido]succinate ⇌ 5-Amino-1-(5-Phospho-D-ribosyl)imidazole-4-carboxamide + Fumarate  (cytosol)
   Genes: purB

20. Adenylsuccinate lyase, EC 4.3.2.2
   N6-(1,2-Dicarboxyethyl)-AMP ⇌ AMP + Fumarate  (cytosol)
   Genes: purB

21. Fumarate dependent DHORD, EC 1.3.98.1
   (S)-Dihydroorotate + Fumarate → Orotate + Succinate  (cytosol)

22. Adenylosuccinate synthase, EC 6.3.4.4
   L-Aspartate + GTP + IMP → N6-(1,2-Dicarboxyethyl)-AMP + GDP + 2 H+ + Phosphate  (cytosol)
   Genes: purA

23. IMP dehydrogenase, EC 1.1.1.205
   H2O + IMP + NAD+ → H+ + NADH + Xanthosine 5'-phosphate  (cytosol)
   Genes: guaB

24. GMP synthase, EC 6.3.5.2
   ATP + L-Glutamine + H2O + Xanthosine 5'-phosphate → AMP + L-Glutamate + GMP + 2 H+ + Diphosphate  (cytosol)
   Genes: guaA

25. GMP reductase, EC 1.7.1.7
   GMP + 2 H+ + NADPH → IMP + NADP+ + Ammonium  (cytosol)
   Genes: guaC

Subsystem: Purine and Pyrimidine Biosynthesis